Variant: MYH7 mutation
KEGG variant 4625v1, Homo sapiens
Type: Loss of function
Gene: MYH7  myosin-7

[Variations]
* mutations; OmimVar: 160760

[Networks]
* Cytoskeleton in muscle cells (nt06539)

[Diseases]
* Hypertrophic cardiomyopathy (H00292)
* Dilated cardiomyopathy (H00294)
* Distal myopathy (H00594)
* Congenital myopathy (H01810)

[References]
* Gao Y et al. MYH7 in cardiomyopathy and skeletal muscle myopathy. Mol Cell Biochem 479:393-417 (2024) doi:10.1007/s11010-023-04735-x
